microRNA: mmu-miR-3098-5p
Species: Mus musculus
Database: miRTarBase
Content: experimentally tested microRNA to target interactions; genes are those of the organism named

Weak evidence from HITS-CLIP, PMID 21258322 (4):
- Ppm1k (protein phosphatase 1K (PP2C domain containing))
- Lhfpl4 (lipoma HMGIC fusion partner-like protein 4)
- Tgm3 (transglutaminase 3, E polypeptide)
- Asxl2 (ASXL transcriptional regulator 2)

Weak evidence from HITS-CLIP, PMID 23142080 (2):
- Fbxo32 (F-box protein 32)
- Nfia (nuclear factor I/A)

Weak evidence from HITS-CLIP, PMID 25083871 (5):
Nsd3 Aak1 Gpr12 Tmem254 Csnk1g1
